Molybdopterin biosynthesis in Corynebacterium glutamicum (strain ATCC 13032 / DSM 20300 / JCM 1318 / BCRC 11384 / CCUG 27702 / LMG 3730 / NBRC 12168 / NCIMB 10025 / NRRL B-2784 / 534)

Class: Cofactor biosynthesis

Member: GTP 3',8-cyclase, gene moaA (Cgl1197), UniProt Q8NR60, EC 4.1.99.22
  GTP + AH2 + S-adenosyl-L-methionine = (8S)-3',8-cyclo-7,8-dihydroguanosine 5'-triphosphate + 5'-deoxyadenosine + L-methionine + A + H(+) [RHEA:49576]
  Cofactors: [4Fe-4S] cluster
  Evidence for the pathway: by sequence model
Member: Cyclic pyranopterin monophosphate synthase, gene moaC (Cgl0211), UniProt Q8NTU1, EC 4.6.1.17
  (8S)-3',8-cyclo-7,8-dihydroguanosine 5'-triphosphate = cyclic pyranopterin phosphate + diphosphate [RHEA:49580]
  Function: Catalyzes the conversion of (8S)-3',8-cyclo-7,8-dihydroguanosine 5'-triphosphate to cyclic pyranopterin monophosphate (cPMP).
  Evidence for the pathway: by sequence model
